Branched chain amino acid metabolism (valine, leucine, and isoleucine) in an organism that the file does not name
Subsystem of OptFlux repository model iFF708, a genome-scale metabolic model of an organism that the file does not name. It holds 15 reactions.

- 2 pyruvate => 2-acetolactate + CO2 in the mitochondria. Acetolactate synthase catalytic subunit, mitochondrial, no gene assigned.
- NADPH + 2-acetolactate => NADP(+) + (R)-3-hydroxy-3-methyl-2-oxobutanoate in the mitochondria. Ketol-acid reductoisomerase, mitochondrial, no gene assigned.
- (R)-3-hydroxy-3-methyl-2-oxobutanoate => 3-methyl-2-oxobutanoate in the mitochondria. Dihydroxy-acid dehydratase, mitochondrial, no gene assigned.
- 3-methyl-2-oxobutanoate + glutamate <=> L-isoleucine + 2-oxoglutarate in the mitochondria. Branched-chain-amino-acid aminotransferase, mitochondrial, no gene assigned.
- glutamate + (2S)-2-isopropyl-3-oxosuccinate <=> L-leucine + 2-oxoglutarate in the mitochondria. Branched-chain-amino-acid aminotransferase, mitochondrial, no gene assigned.
- 3-methyl-2-oxobutanoate + acetyl-CoA => CoA + 2-isopropylmalate in the mitochondria. 2-isopropylmalate synthase, no gene assigned.
- 2-oxobutanoate + pyruvate => acetohydroxybutyrate + CO2 in the mitochondria. Acetolactate synthase catalytic subunit, mitochondrial, no gene assigned.
- NADPH + acetohydroxybutyrate => NADP(+) + (R)-2,3-dihydroxy-3-methylbutanoate in the mitochondria. Ketol-acid reductoisomerase, mitochondrial, no gene assigned.
- (R)-2,3-dihydroxy-3-methylbutanoate => 3-methyl-2-oxobutanoate in the mitochondria. Dihydroxy-acid dehydratase, mitochondrial, no gene assigned.
- 2-isopropylmaleate <=> 2-isopropylmalate in the cytosol. 3-isopropylmalate dehydratase, no gene assigned.
- 3-isopropylmalate <=> 2-isopropylmalate in the cytosol. 3-isopropylmalate dehydratase, no gene assigned.
- 2-isopropylmalate + NAD(+) => (2S)-2-isopropyl-3-oxosuccinate + NADH + CO2 in the cytosol. 3-isopropylmalate dehydrogenase, no gene assigned.
- L-glutamate + (2S)-2-isopropyl-3-oxosuccinate <=> L-leucine + 2-oxoglutarate in the cytosol. Branched-chain-amino-acid aminotransferase, cytosolic, no gene assigned.
- 3-methyl-2-oxobutanoate + L-glutamate <=> L-isoleucine + 2-oxoglutarate in the cytosol. Branched-chain-amino-acid aminotransferase, cytosolic, no gene assigned.
- 3-methyl-2-oxobutanoate + L-glutamate <=> L-valine + 2-oxoglutarate in the cytosol. Branched-chain-amino-acid aminotransferase, cytosolic, no gene assigned.